Type: complex
Organism: Homo sapiens

Curated causal relations that act on it:
- ECM (stimulus) up-regulates [this complex].
  Evidence (PMID 30889378; Homo sapiens): Upon binding to the extracellular matrix (ECM), the integrins organize the cytoskeleton and activate intracellular signaling, regulating complex cellular behaviors, including survival, proliferation, migration, and various cell fate transitions
- Kindlin (protein family: FERMT3, FERMT2, FERMT1) up-regulates the activity of [this complex] by binding.
  Evidence (PMID 29544897; Homo sapiens): Kindlins bind with β-integrin cytoplasmic tails and execute broad biological functions including directed cell migration, proliferation, differentiation and survival.
- Laminin-1 (complex: LAMB1, LAMC1, LAMA1) up-regulates the activity of [this complex] by binding.
  Evidence (PMID 24184828; Homo sapiens, epithelial cell): Integrin α6β4 is a laminin receptor that is mainly expressed in the basal layer of epithelial tissues. The β4-integrin is unique because of its long cytoplasmic tail, which interacts with the intermediate filament network rather than actin. This interaction contributes to the ability of α6β4 to maintain the integrity of tissues normally exposed to shear stress. α6β4 integrin assembles its own signalling platform.
- Laminin-5 (complex: LAMB3, LAMC2, LAMA3) up-regulates the activity of [this complex] by binding.
  Evidence (PMID 9790905): We propose that these alpha6 beta4/Ln-5 complexes may provide links between plasma membrane and basement membrane that resist mechanical stress and support epithelial integrity.
  Evidence (PMID 8832392): The initial adhesion of PA-JEB and normal keratinocytes to laminin-1 and laminin-5, both ligands for alpha 6 beta 1 and alpha 6 beta 4, was similar.
- SDC4 (Syndecan-4) up-regulates the activity of [this complex] by binding.
  Evidence (PMID 33810567; Homo sapiens): Apart from FGFR signaling, syndecan-4 also affects epidermal growth factor (EGF)- mediated signaling, albeit through a different mechanism: It has been shown that EGFdependent cancer cell migration is mediated through a complex of human epidermal growth factor receptor-1 (EGFR), α6β4 integrin and Sdc4.
- TGFBI (Transforming growth factor-beta-induced protein ig-h3) up-regulates the activity of [this complex] by binding.
  Evidence (PMID 26387839): BIGH3 binds molecules of the ECM, including fibronectin, laminin and different collagens ( Hashimoto et al., 1997 ; Hanssen et al., 2003) and serves as a ligand for several integrins BIGH3 has been shown to interact with α3β1, αvβ3, αvβ5, α1β1, α6β4 and α7β1 integrin heterodimers
- TLN1 (Talin-1) up-regulates the activity of [this complex] by binding.
  Evidence (PMID 19118207; Mus musculus, blood platelet): Over the past 10 years, the binding of talin to the cytoplasmic tail of integrin-β subunits has been established to have a key role in integrin activation. Binding of the phosphotyrosinebinding (PTB)-domain-like subdomain of the protein 4.1, ezrin, radixin, moesin (FERM) domain of talin to the conserved WxxxNP(I/L)Y motif of the β-integrin tail permits additional weaker interactions between talin and the membrane-proximal region of the tail that trigger integrin activation, probably through the disruption of inhibitory interactions between α- and β-subunit cytoplasmic tails.
- RTKs (protein family: MUSK, EGFR, ERBB2, NTRK1, INSR, CSF1R, RET, IGF1R, MET, ROS1, PDGFRB, KIT, FGFR1, INSRR, PDGFRA, FLT1, EPHA1, FGFR2, ERBB3, FGFR4, FGFR3, EPHA2, EPHA3, EPHA8, EPHB2, LTK, AXL, RYK, TIE1, FLT4, KDR, FLT3, EPHB3, EPHA5, EPHB4, EPHB1, EPHA4, ROR1, ROR2, TEK, MST1R, TYRO3, DDR1, MERTK, PTK7, ERBB4, EPHA7, NTRK3, NTRK2, DDR2, AATK, LMTK2, EPHA6, ALK) up-regulates the activity of [this complex] by phosphorylation.
  Evidence (PMID 30889378; Homo sapiens): The RTKs in turn induce phosphorylation of focal adhesion kinase (FAK) or the signaling domain of the b4 integrin. These elements recruit distinct subsets of signaling enzymes and adaptors, refining the specificity of individual partner RTKs.
- DOK1 (Docking protein 1) down-regulates the activity of [this complex] by binding.
  Evidence (PMID 19118207; Homo sapiens): Integrins also bind to many PTBdomain-containing proteins (Calderwood et al., 2003) – including Dok1 and integrincytoplasmic-domain-associated protein 1 (ICAP1) – and these can compete with talin for binding to integrin and so can impair activation
- ITGB1BP1 (Integrin beta-1-binding protein 1) down-regulates the activity of [this complex] by binding.
  Evidence (PMID 19118207; Homo sapiens): Integrins also bind to many PTBdomain-containing proteins (Calderwood et al., 2003) – including Dok1 and integrincytoplasmic-domain-associated protein 1 (ICAP1) – and these can compete with talin for binding to integrin and so can impair activation
- ITGA6 (Integrin alpha-6) is a component of [this complex].
  Evidence (PMID 16988024): Integrins are one of the major families of cell adhesion receptors (Humphries, 2000; Hynes, 2002). All integrins are non-covalently-linked, heterodimeric molecules containing an α and a β subunit. Both subunits are type I transmembrane proteins, containing large extracellular domains and mostly short cytoplasmic domains (Springer and Wang, 2004; Arnaout et al., 2005). Mammalian genomes contain 18 α subunit and 8 β subunit genes, and to date 24 different α,β combinations have been identified at the protein level. Although some subunits only appear in a single heterodimer, twelve integrins contain the β1 subunit, and five contain αV.
- ITGB4 (Integrin beta-4) is a component of [this complex].
  Evidence (PMID 16988024): Integrins are one of the major families of cell adhesion receptors (Humphries, 2000; Hynes, 2002). All integrins are non-covalently-linked, heterodimeric molecules containing an α and a β subunit. Both subunits are type I transmembrane proteins, containing large extracellular domains and mostly short cytoplasmic domains (Springer and Wang, 2004; Arnaout et al., 2005). Mammalian genomes contain 18 α subunit and 8 β subunit genes, and to date 24 different α,β combinations have been identified at the protein level. Although some subunits only appear in a single heterodimer, twelve integrins contain the β1 subunit, and five contain αV.

Regulated entity: A6/b4 integrin
Identifier: SIGNOR-C174
Members: ITGB4, ITGA6